An enzyme

This enzyme is Deleted entry.
EC 4.2.1.21
Class: Lyases > Carbon-oxygen lyases > Hydro-lyases

[Comment]
* Deleted entry: cystathionine beta-synthase. Now EC 4.2.1.22 cystathionine beta-synthase

[History]
* EC 4.2.1.21 created 1961, deleted 1964
